A KEGG reference pathway (all organisms)

[Reactions]
Reaction R13249: L-Serine <=> Aminomalonyl-[acp]. Catalysed by colibactin biosynthesis acyl carrier protein (clbE, K26566); colibactin biosynthesis 3-hydroxyacyl-CoA dehydrogenase (clbD, K26567); colibactin biosynthesis acyl-CoA dehydrogenase (clbF, K26568); colibactin biosynthesis malonyl-CoA transacylase (clbG, K26569).

[Other orthologs on the map]
aspartate racemase (racD, K01779) [EC 5.1.1.13]
surfactin/lichenysin synthetase A (srfAA, licA, K15654)
surfactin/lichenysin synthetase B (srfAB, licB, K15655)
surfactin/lichenysin synthetase C (srfAC, licC, K15656)
iturin family lipopeptide synthetase A (ituA, mycA, K15661)
iturin family lipopeptide synthetase B (ituB, mycB, K15662)
iturin family lipopeptide synthetase C (ituC, mycC, K15663)
plipastatin/fengycin lipopeptide synthetase A (ppsA, fenC, K15664)
plipastatin/fengycin lipopeptide synthetase B (ppsB, fenD, K15665)
plipastatin/fengycin lipopeptide synthetase C (ppsC, fenE, K15666)
plipastatin/fengycin lipopeptide synthetase D (ppsD, fenA, K15667)
plipastatin/fengycin lipopeptide synthetase E (ppsE, fenB, K15668)
bacitracin synthase 1 (bacA, K16093)
bacitracin synthase 2 (bacB, K16094)
bacitracin synthase 3 (bacC, K16095)
gramicidin S synthase 1 (grsA, K16096)
gramicidin S synthase 2 (grsB, K16097)
nonribosomal peptide synthetase protein VioF (vioF, K16098)
nonribosomal peptide synthetase protein VioA (vioA, K16099)
nonribosomal peptide synthetase protein VioI (vioI, K16100)
nonribosomal peptide synthetase protein VioG (vioG, K16101)
nonribosomal peptide synthetase protein VioO (vioO, K16102)
nonribosomal peptide synthetase protein VioM (vioM, K16103)
2,3-diaminopropionyl alpha,beta-desaturase (vioJ, K16104)
carbamoyltransferase (vioL, K16105)
nonribosomal peptide synthetase protein BlmVI (blmVI, K16106)
nonribosomal peptide synthetase protein BlmV (blmV, K16107)
nonribosomal peptide synthetase protein BlmX (blmX, K16108)
nonribosomal peptide synthetase protein BlmIX (blmIX, K16109)
nonribosomal peptide synthetase protein BlmVIII (blmVIII, K16110)
nonribosomal peptide synthetase protein BlmVII (blmVII, K16111)
nonribosomal peptide synthetase protein BlmIV (blmIV, K16112)
nonribosomal peptide synthetase protein BlmIII (blmIII, K16113)
glycosyl transferase protein BlmE (blmE, K16114)
glycosyl transferase / beta-hydroxylase protein BlmF (blmF, K16115)
pristinamycin I synthetase 1 (snbA, K16116)
pristinamycin I synthase 2 (snbC, K16117)
pristinamycin I synthase 3 and 4 (snbDE, K16118)
tyrocidine synthetase I (tycA, K16122)
tyrocidine synthetase II (tycB, K16123)
tyrocidine synthetase III (tycC, K16124)
syringomycin synthetase protein SyrE (syrE, K16125)
L-threonine---[L-threonyl-carrier protein] ligase (syrB1, K16126) [EC 6.2.1.70]
microcystin synthetase protein McyG (mcyG, K16127)
microcystin synthetase protein McyD (mcyD, K16128)
microcystin synthetase protein McyE (mcyE, K16129)
microcystin synthetase protein McyA (mcyA, K16130)
microcystin synthetase protein McyB (mcyB, K16131)
microcystin synthetase protein McyC (mcyC, K16132)
microcystin synthetase protein McyI (mcyI, K16133)
microcystin synthetase protein McyJ (mcyJ, K16134)
colibactin biosynthesis nonribosomal peptide synthase (clbH, K26565)
colibactin biosynthesis thioesterase (clbQ, K26570)
colibactin biosynthesis amidase (clbL, K26571)
colibactin biosynthesis nonribosomal peptide synthase (clbN, K26572)
colibactin biosynthesis hybrid nonribosomal peptide/polyketide synthase (clbB, K26573)
colibactin biosynthesis polyketide synthase (clbC, K26574)
colibactin biosynthesis polyketide synthase (clbI, K26575)
colibactin biosynthesis polyketide synthase (clbO, K26576)
colibactin biosynthesis hybrid nonribosomal peptide/polyketide synthase (clbK, K26577)
colibactin biosynthesis nonribosomal peptide synthase (clbJ, K26578)
colibactin biosynthesis peptidase (clbP, K26579)
capreomycidine hydroxylase (vioQ, K29222)

[Compounds]
L-Serine (C00065)
Viomycin (C01540)
Bleomycin B2 (C01895)
Microcystin LR (C05371)
Gramicidin S (C11218)
Pristinamycin IA (C11615)
Mycosubtilin (C12030)
Tyrocidine (C12041)
Fengycin (C12042)
Surfactin (C12043)
Lichenysin D (C12265)
Iturin A (C12266)
Bacillomycin D (C12267)
Syringomycin (C12268)
Bacitracin A (C15482)
Aminomalonyl-[acp] (C18618)
Colibactin (C22668)

Name of this pathway: Nonribosomal peptide structures
KEGG reference pathway map01054
Class: Metabolism > Metabolism of terpenoids and polyketides

[References]
Konz D et al. Molecular and biochemical characterization of the protein template controlling biosynthesis of the lipopeptide lichenysin. J Bacteriol 181:133-40 (1999) PMID:9864322
Moyne AL et al. Molecular characterization and analysis of the operon encoding the antifungal lipopeptide bacillomycin D. FEMS Microbiol Lett 234:43-9 (2004) doi:10.1016/j.femsle.2004.03.011
Guenzi E et al. Characterization of the syringomycin synthetase gene cluster. A link between prokaryotic and eukaryotic peptide synthetases. J Biol Chem 273:32857-63 (1998) PMID:9830033
de Crecy-Lagard V et al. Streptogramin B biosynthesis in Streptomyces pristinaespiralis and Streptomyces virginiae: molecular characterization of the last structural peptide synthetase gene. Antimicrob Agents Chemother 41:1904-9 (1997) PMID:9303382
Du L et al. The biosynthetic gene cluster for the antitumor drug bleomycin from Streptomyces verticillus ATCC15003 supporting functional interactions between nonribosomal peptide synthetases and a polyketide synthase. Chem Biol 7:623-42 (2000) doi:10.1016/S1074-5521(00)00011-9
Rouhiainen L et al. Genes coding for hepatotoxic heptapeptides (microcystins) in the cyanobacterium Anabaena strain 90. Appl Environ Microbiol 70:686-92 (2004) doi:10.1128/AEM.70.2.686-692.2004
Trauger JW et al. Peptide cyclization catalysed by the thioesterase domain of tyrocidine synthetase. Nature 407:215-8 (2000) doi:10.1038/35025116
PubMed ids linked to this entry: 11001063, 11048953, 14766543, 15109718, 9830033, 9864322, 9303382
